Reaction: (1R)-Hydroxy-(2R)-glutathionyl-1,2-dihydronaphthalene <=> (1R)-Hydroxy-(2R)-N-acetyl-L-cysteinyl-1,2-dihydronaphthalene
KEGG reaction R07005

Equation:
(1R)-Hydroxy-(2R)-glutathionyl-1,2-dihydronaphthalene <=> (1R)-Hydroxy-(2R)-N-acetyl-L-cysteinyl-1,2-dihydronaphthalene

Compounds:
(1R)-Hydroxy-(2R)-glutathionyl-1,2-dihydronaphthalene (C14791, C20H25N3O7S)
(1R)-Hydroxy-(2R)-N-acetyl-L-cysteinyl-1,2-dihydronaphthalene (C14796, C15H17NO4S)

Substrate-product pairs:
(1R)-Hydroxy-(2R)-glutathionyl-1,2-dihydronaphthalene / (1R)-Hydroxy-(2R)-N-acetyl-L-cysteinyl-1,2-dihydronaphthalene (RC02941)

Pathways:
Metabolism of xenobiotics by cytochrome P450 (map00980)

Comment:
multi-step reaction (see R03916+R04951+R04950)
incomplete reaction
